Organism: Escherichia coli K-12
EC: 3.1.3.3

Reactions catalysed
DL-O-Phosphoserine + Water => Phosphate + L-Serine

Function
Involved in catalytic activity. O-phospho-L(or D)-serine + H(2)O = L(or D)- serine + phosphate.

Enzyme or complex: phosphoserine phosphatase (Phosphoserine phosphatase, serB, UniProt P0AGB0)